Pathway figure: TNFSF15 regulation of antimicrobial pathways
Paper: TNFSF15 Promotes Antimicrobial Pathways in Human Macrophages and These Are Modulated by TNFSF15 Disease-Risk Variants. Rui Sun, et al. Cell Mol Gastroenterol Hepatol. 2021;11(1):249-272. PMC7689184, F16
Text mining of the figure suggests these Homo sapiens genes: TNFSF15, TRADD, FADD, NOD2, TRAF2, MALT1, IL16, PDK1, ATG5, NOS2, ATG16L1

Caption: Model of TNFSF15 regulation of antimicrobial pathways. Upon PRR stimulation of macrophages, TACE is activated and leads to the release of soluble TNFSF15. Soluble TNFSF15 then feeds back to interact with DR3 on macrophages to initiate TRAF2/RIP1/RIP3 and FADD/MALT1/caspase-8 signaling pathways. TRAF2/RIP1/RIP3 pathway activation leads to PDK1-dependent bacterial uptake and MAPK- and NF-κB–dependent up-regulation of ROS (p40phox, p47phox, p67phox), RNS, and autophagy (ATG5, ATG16L1) pathways, which promote intracellular bacterial clearance. MDMs from high TNFSF15-expressing rs6478108 TT IBD risk carriers in the TNFSF15 region show increased efficacy in inducing these antimicrobial pathways, and, conversely, MDMs from low TNFSF15-expressing rs6478108 CC IBD risk carriers clear bacteria less effectively.
